Reaction: L-leucine (MNXM1106761) + glycylglycine (MNXM727715) = Leu-Gly-Gly (MNXM729831) + H2O (WATER)
Mass and charge balanced.
Compounds:
- L-leucine (MNXM1106761; chebi:57427), C6H13NO2, charge 0, SMILES CC(C)C[C@H]([NH3+])C(=O)[O-]
- glycylglycine (MNXM727715; chebi:356445), C4H8N2O3, charge 0, SMILES [NH3+]CC(=O)NCC(=O)[O-]
- Leu-Gly-Gly (MNXM729831; sabiorkM:25593), C10H19N3O4, charge 0, SMILES CC(C)CC(N)C(O)=NCC(O)=NCC(=O)O
- H2O (WATER; mnx:WATER), H2O, charge 0, SMILES [H]O[H]

The same reaction in each source database:
- SABIO-RK: H2O + Leu-Gly-Gly = Leucine + Gly-Gly
- SABIO-RK: H2O + Leu-Gly-Gly = L-Leucine + Gly-Gly

Names: leucyl aminopeptidase; tripeptide aminopeptidase
EC numbers: 3.4.11; 3.4.11.1 (leucyl aminopeptidase); 3.4.11.4 (tripeptide aminopeptidase)
Source identifiers: SABIO-RK 10617, SABIO-RK 15736
MetaNetX MNXR129883
